Glycerophospholipid metabolism in Cellvibrio japonicus (strain Ueda107) (Pseudomonas fluorescens subsp. cellulosa)

Class: Membrane lipid metabolism

Member: Glycerol-3-phosphate dehydrogenase [NAD(P)+], gene gpsA (CJA_1957), UniProt B3PHG2, EC 1.1.1.94
  dihydroxyacetone phosphate + NADH + H(+) => sn-glycerol 3-phosphate + NAD(+) [RHEA:11092]
  dihydroxyacetone phosphate + NADPH + H(+) => sn-glycerol 3-phosphate + NADP(+) [RHEA:11096]
  Location: Cytoplasm
  Evidence for the pathway: by sequence model
